A drug

## Properties
  Formula: C58H66N10O9. C23H16O6
  Exact mass: 1434.5961
  Mol weight: 1435.57

## Efficacy
  Antisecretory, Somatostatin receptor agonist

## Diseases
  Acromegaly
  Cushing’s disease

## Targets
  SSTR1
  SSTR2
  SSTR3
  SSTR5

## Pathways of the targets
  cAMP signaling pathway (hsa04024)
  Neuroactive ligand-receptor interaction (hsa04080)
  Growth hormone synthesis, secretion and action (hsa04935)
  Gastric acid secretion (hsa04971)

## Interactions
  DDI search

## Class
  Hormonal agent
  DG01588  Somatostatin receptor agonist

The drug described above: Pasireotide pamoate (JAN)
KEGG drug D10566
Also called: Signifor lar (TN)

## Classification
  Anatomical Therapeutic Chemical (ATC) classification > H SYSTEMIC HORMONAL PREPARATIONS, EXCL. SEX HORMONES AND INSULINS > H01 PITUITARY AND HYPOTHALAMIC HORMONES AND ANALOGUES > H01C HYPOTHALAMIC HORMONES > H01CB Somatostatin and analogues > H01CB05 Pasireotide
  USP drug classification > Hormonal Agents, Suppressant (Pituitary) > Pasireotide
  Therapeutic category of drugs in Japan > 2  Agents affecting individual organs > 24  Hormones > 249  Miscellaneous > 2499  Others
  Drug groups > Hormonal agent > DG01588  Somatostatin receptor agonist > DG00503  Pasireotide
  Target-based classification of drugs > G Protein-coupled receptors > Rhodopsin family > Somatostatin > SSTR1
  Target-based classification of drugs > G Protein-coupled receptors > Rhodopsin family > Somatostatin > SSTR2
  Target-based classification of drugs > G Protein-coupled receptors > Rhodopsin family > Somatostatin > SSTR3
  Target-based classification of drugs > G Protein-coupled receptors > Rhodopsin family > Somatostatin > SSTR5
  New drug approvals in Japan [br08318.html] > Drugs with new active ingredients
  New drug approvals in the USA, Europe and Japan [br08328.html] > Approval dates by FDA, EMA and PMDA

## Comment
  Therapeutic category: 2499
  ATC code: H01CB05
  Chemical structure group: DG00503
  Product (DG00503): D10497<US> D10566<JP/US>

## Cross-references
  PubChem: 254741528
